Protein: Mybl2 (Myb proto-oncogene like 2)
Species: Mus musculus
Database: PhosphoSitePlus regulatory sites
Protein type: DNA-binding; Motility/polarity/chemotaxis; Transcription factor
UniProt: P48972

Modified sites with a known effect (5):
- T447 phosphorylation: NSLTPKStPVKTLPF | function: activity, induced | PMID 9840932
- T490 phosphorylation: SQKVVVTtPLHRDKT | domain Cmyb_C | function: activity, induced | PMID 9840932
- T497 phosphorylation: TPLHRDKtPLHQKYP | domain Cmyb_C | function: activity, induced | PMID 9840932
- T524 phosphorylation: DNTPHTPtPFKNALE | domain Cmyb_C | function: activity, induced | process: transcription, induced | PMID 10095772
- S581 phosphorylation: RKPGLRRsPIKKVRK | domain Cmyb_C | function: activity, induced | process: transcription, induced | PMID 10593981; 9840932
